Polyamine salvage

Organism: Cryptosporidium muris RN66
Source: Library of Apicomplexan Metabolic Pathways (LAMP)

Enzymes:
- N1-acetylpolyamine oxidase; EC Number: 1.5.3.13; Gene id: CMU_006630
- Diamine N-acetyltransferase (spermidine/spermine N1-acetyltransferase); EC Number: 2.3.1.57; Gene id: CMU_022210

A metabolic capability which is present in Plasmodium falciparum and absent in Coccidia including Cryptosporidia is the synthesis of polyamines such as spermine and spermidine. This has been incorporated with methionine metabolism in MPMP (methionine and polyamine metabolism). The genes coding for the enzymes ornithine decarboxylase, arginine decarboxylase and spermine/spermidine synthase are absent in the genomes of Cryptosporidia. Polyamine oxidase and spermine/spermidine N-acetyltransferase (SSAT) enzymes are present in Cryptosporidia genomes as in other Coccidia. The activities of arginine decarboxylase, spermine N-acetyltransferase and spermidine N-acetyltransferase were detected in Cryptosporidium parvum extracts although ornithine decarboxylase was not experimentally detected [1, 2]. This suggests the occurrence of back conversion of putrescine from spermine salvaged from host. Although arginine decarboxylase activity was detected and the bacterial pathway for putrescine synthesis from arginine is suggested to be present[ 1], this metabolic capability was not added to this pathway as the genes coding for both of the enzymes of this branch of pathway, arginine decarboxylase and agmatine iminohydrolase are missing in gene models.
